MNXR119903: reaction in the MetaNetX namespace

Reaction: GDP-6-deoxy-4-keto-D-arabino-heptose (MNXM1100433) + 2 H(+) (MNXM1) = GDP-4-keto-6-deoxy-D-lyxo-heptose (MNXM1100546)
Mass and charge balanced.
EC numbers: 5.1.3

The same reaction in each source database:
- MetaCyc RXN-16161: GDP-4-dehydro-6-deoxy-alpha-D-lyxo-heptose <=> GDP-6-deoxy-4-keto-D-arabino-heptose
- ModelSEED rxn44393: GDP-4-oxo,6-deoxy-D-lyxo-heptose = GDP-6-deoxy-4-keto-D-arabino-heptose
